A compound

Properties
  Formula: C16H16O2
  Exact mass: 240.115
  Mol weight: 240.297

Name of this compound: Navenone C
KEGG compound C17021

Cross-references
  CAS: 62695-69-6
  PubChem: 96023502
  ChEBI: 80865
  NIKKAJI: J18.345H
